Organism: Shewanella baltica (strain OS195)

Sub-pathway: heme O from protoheme
Step 1 of 1: Protoheme IX farnesyltransferase 1, gene cyoE1 (Sbal195_4319), UniProt A9KUX8, EC 2.5.1.141
  heme b + (2E,6E)-farnesyl diphosphate + H2O = Fe(II)-heme o + diphosphate [RHEA:28070]
  Location: Cell inner membrane; Multi-pass membrane protein
  Evidence for the pathway: by sequence model
Step 1 of 1: Protoheme IX farnesyltransferase 2, gene cyoE2 (Sbal195_4354), UniProt A9KV13, EC 2.5.1.141
  heme b + (2E,6E)-farnesyl diphosphate + H2O = Fe(II)-heme o + diphosphate [RHEA:28070]
  Location: Cell inner membrane; Multi-pass membrane protein
  Evidence for the pathway: by sequence model

Pathway: heme O biosynthesis (porphyrin-containing compound metabolism) in Shewanella baltica (strain OS195).
